# activin A

Ligands:
1. Approved drug: garetosmab (antibody, binding; pKd 11.5; human)
2. Approved drug: luspatercept (fusion protein, binding; pKd 7.6; human; PMID 24658078)
3. STM 434 (fusion protein, binding, selective; pIC50 8.7; human)